Organism: Arabidopsis thaliana
Source: PlantGSEA

Genes (50):
AT1G05510, AT1G12130, AT1G27470, AT1G54870, AT1G72100, AT2G28490, AT3G01570, AT3G02480, AT3G15670, AT3G19920, AT3G21380, AT3G22490, AT3G53040, AT3G54940, AT3G58450, AT4G21020, AT5G44310, AT5G66780, ATECP31, AtLEA4-1, AtMT4b, ATOEP16-2, ATS1, CRA1, CRU2,
CRU3, ECP63, EM1, GASA2, GASA3, GEA6, HSD1, HSD5, LCR67, LEA, LEA18, M10, M17, OLEO1, OLEO2, OLEO4, PAP85, PDF2.1, PER1, SESA1, SESA2, SESA3, SESA5, SMP1, TIP3;1

Set: CHOY_7DSEEDLINGS/WT-SEEDLING_DN
The lowest ratios of transcript amounts (Affymetrix values) in ged1 7-day-old seedlings relative to wild-type Ws seedlings (Table S2 PubmedID:18931353)
Collection: Literature
